MIR3141 (Homo sapiens): relations recorded in Comparative Toxicogenomics Database

MIR3141 is affected by amphotericin B [PMID 28534445]; doxorubicin [PMID 26842497].